N-acetylmuramate degradation in Bacillus cereus (strain Q1)

Class: Amino-sugar metabolism

Member: N-acetylmuramic acid 6-phosphate etherase, gene murQ (BCQ_0909), UniProt B9IR64, EC 4.2.1.126
  N-acetyl-D-muramate 6-phosphate + H2O = N-acetyl-D-glucosamine 6-phosphate + (R)-lactate [RHEA:26410]
  Function: Specifically catalyzes the cleavage of the D-lactyl ether substituent of MurNAc 6-phosphate, producing GlcNAc 6-phosphate and D-lactate.
  Evidence for the pathway: by sequence model
